Relations of Homo sapiens DGKZ in Comparative Toxicogenomics Database, through Pathway Commons
Pathway Commons computed the links between genes from records about chemicals. Many just mean that two genes share a chemical or a treatment in the cited papers.

DGKZ is affected by 17beta-estradiol [PMID 23019147]; CGP 52608 [PMID 28238834]; N,N,N',N'-tetrakis(2-pyridylmethyl)ethylenediamine [PMID 12756304]; Resveratrol [PMID 23557933]; aflatoxin B1 [PMID 30157460]; all-trans-retinoic acid [PMID 17218384]; aristolochic acid A [PMID 33212167]; arsenite(3-) [PMID 23974009]; benzo[a]pyrene [PMID 21632981, 22228805, 27901495, 30157460]; benzo[e]pyrene [PMID 30157460]; bisphenol A [PMID 31601247, 32156529, 36232920]; bisphenol F [PMID 31601247]; caffeine [PMID 35688186]; disodium selenite [PMID 18175754]; doxorubicin [PMID 29803840]; fulvestrant [PMID 31601247]; lead(0) [PMID 31636367]; methapyrilene [PMID 30157460]; paracetamol [PMID 22230336, 29067470, 33387578]; pesticide [PMID 30248838]; taurine [PMID 16579726]; valproic acid [PMID 23179753, 25979313, 29154799].
DGKZ is in a complex with RORA.